Type: small molecule
Organism: Homo sapiens

Curated causal relations that act on it:
- PNP (Purine nucleoside phosphorylase) up-regulates the quantity of [this small molecule] by chemical modification.
  Evidence (PMID 35063692; Homo sapiens): Purine nucleoside phosphorylase (PNP) is a key enzyme in the purine salvage pathway. Inosine and [this small molecule] and the respective deoxynucleosides are substrates of this enzyme. Adenosine and deoxyadenosine are mainly deaminated by adenosine deaminase respectively to inosine and deoxyinosine which are in turn catabolized by PNP
- guanine (small molecule) up-regulates the quantity of [this small molecule] as its precursor.
  Evidence (PMID 35063692; Homo sapiens): Purine nucleoside phosphorylase (PNP) is a key enzyme in the purine salvage pathway. Inosine and [this small molecule] and the respective deoxynucleosides are substrates of this enzyme. Adenosine and deoxyadenosine are mainly deaminated by adenosine deaminase respectively to inosine and deoxyinosine which are in turn catabolized by PNP

Regulated entity: guanosine
Identifier: CHEBI:16750